Organism: Mycobacterium tuberculosis (strain CDC 1551 / Oshkosh)

Sub-pathway: 5-aminolevulinate from L-glutamyl-tRNA(Glu)
Step 1 of 2: Glutamyl-tRNA reductase, gene hemA (MT0530), UniProt P9WMP6, EC 1.2.1.70
  (S)-4-amino-5-oxopentanoate + tRNA(Glu) + NADP(+) = L-glutamyl-tRNA(Glu) + NADPH + H(+) [RHEA:12344]
  Evidence for the pathway: by sequence model
Step 2 of 2: Glutamate-1-semialdehyde 2,1-aminomutase, gene hemL (MT0546), UniProt P9WMN8, EC 5.4.3.8
  (S)-4-amino-5-oxopentanoate = 5-aminolevulinate [RHEA:14265]
  Cofactors: pyridoxal 5'-phosphate
  Location: Cytoplasm

Sub-pathway: coproporphyrinogen-III from 5-aminolevulinate
Step 1 of 4: Delta-aminolevulinic acid dehydratase, gene hemB (MT0533), UniProt P9WMP4, EC 4.2.1.24
  2 5-aminolevulinate = porphobilinogen + 2 H2O + H(+) [RHEA:24064]
  Function: Catalyzes an early step in the biosynthesis of tetrapyrroles. Binds two molecules of 5-aminolevulinate per subunit, each at a distinct site, and catalyzes their condensation to form porphobilinogen (By similarity).
Step 2 of 4: Porphobilinogen deaminase, gene hemC (MT0531), UniProt P9WMP2, EC 2.5.1.61
  4 porphobilinogen + H2O = hydroxymethylbilane + 4 NH4(+) [RHEA:13185]
  Cofactors: dipyrromethane
  Function: Tetrapolymerization of the monopyrrole PBG into the hydroxymethylbilane pre-uroporphyrinogen in several discrete steps.
Step 4 of 4: Uroporphyrinogen decarboxylase, gene hemE (MT2752), UniProt P9WFE0, EC 4.1.1.37
  uroporphyrinogen III + 4 H(+) = coproporphyrinogen III + 4 CO2 [RHEA:19865]
  Location: Cytoplasm
  Function: Catalyzes the decarboxylation of four acetate groups of uroporphyrinogen-III to yield coproporphyrinogen-III.
  Evidence for the pathway: by sequence model

Pathway: protoporphyrin-IX biosynthesis (porphyrin-containing compound metabolism) in Mycobacterium tuberculosis (strain CDC 1551 / Oshkosh).
